Reaction: 4-(4-Deoxy-alpha-D-gluc-4-enuronosyl)-D-galacturonate = H2O
Not balanced or not checked.
Compounds:
- 4-(4-Deoxy-alpha-D-gluc-4-enuronosyl)-D-galacturonate (MNXM2081; keggC:C06118), C12H16O12, charge 0, SMILES O=C(O)C1=C[C@H](O)[C@@H](O)[C@@H](O[C@@H]2[C@H](O)[C@@H](O)[C@H](O)O[C@@H]2C(=O)O)O1
- H2O (WATER; mnx:WATER), H2O, charge 0, SMILES [H]O[H]

The same reaction in each source database:
- ModelSEED: H2O = 4-(4-Deoxy-alpha-D-gluc-4-enuronosyl)-D-galacturonate

Names: pectate lyase family protein; R_R02361_c; pectate lyase
EC numbers: 4.2.2.2 (pectate lyase)
Source identifiers: ModelSEED rxn31234
MetaNetX MNXR179705
